PSMD13 (Homo sapiens): relations recorded in Comparative Toxicogenomics Database
Pathway Commons computed the links between genes from records about chemicals. Many just mean that two genes share a chemical or a treatment in the cited papers.

PSMD13 has its state changed by ABCB1 [PMID 25728017, 28903495]; ALAD [PMID 16341691, 19515364, 20510440, 28903495, 30025905, 30081045]; ALDH2 [PMID 28212632, 28903495]; AQP7 [PMID 11972053, 32406909]; AQP9 [PMID 11972053, 19341753, 32406909]; AS3MT [PMID 28537708, 32406909]; BACH1 [PMID 28903495, 36096218]; CTSL [PMID 23968587, 32406909]; GCLM [PMID 25728017, 28903495]; GSTO1 [PMID 16930657, 32406909]; GSTT1 [PMID 25728017, 28903495]; HECTD4 [PMID 28212632, 28903495]; MT2A [PMID 22005883, 28903495]; MYL2 [PMID 28212632, 28903495]; OGA; PNP [PMID 12928150, 19248796, 32406909]; SLC11A2 [PMID 25483413, 28903495]; SLC4A7 [PMID 17687451, 28903495]; SLCO1B1 [PMID 16479312, 32406909]; STIM1 [PMID 24953315, 28903495]; TRPC1 [PMID 24953315, 28903495]; VDR [PMID 19515364, 20692022, 23433214, 28903495].
PSMD13 is affected by Arsenic [PMID 25110733]; Arsenic Trioxide [PMID 15894607]; Bisphenol B [PMID 34186270]; CGP 52608 [PMID 28238834]; N-benzyloxycarbonyl-L-leucyl-L-leucyl-L-leucinal [PMID 31806706]; all-trans-retinoic acid [PMID 15894607]; arsenite(3-) [PMID 32406909]; beta-naphthoflavone [PMID 19737606]; bortezomib [PMID 20977926]; cadmium dichloride [PMID 18261755]; cobalt dichloride [PMID 19320972, 24386269]; copper(II) chloride [PMID 17211630]; copper(II) sulfate [PMID 19549813]; cyclosporin A [PMID 20106945, 25562108, 27989131]; doxorubicin [PMID 29803840]; enzyme inhibitor [PMID 23301498]; hydroquinone O-beta-D-glucopyranoside [PMID 17103032]; ivermectin [PMID 32959892]; ketoconazole [PMID 36621641]; lead(0) [PMID 28903495]; sodium arsenite [PMID 16014739, 28589171, 29361514, 34032870]; valproic acid [PMID 21318169, 23179753, 29154799].
PSMD13 is in a complex with G3BP1; RORA.